# Basal body;Centrosome;Nucleoplasm
Organism: Homo sapiens
Source: HPA subcellular, main location

Members (8):
- ARL3, AURKA, C2CD3, CAMK2N2, DYNC2I2, DZIP1, SMAD7, STIL